Ninj1 (MGI:MGI:1196617)
GO-CAM causal activity model. Organism: Mus musculus.

Annotated activities:
- Ninj1 acts causally upstream of or within hyaloid vascular plexus regression [mutant phenotype: PMID 19557008]
- Ninj1 acts causally upstream of or within positive regulation of cell-matrix adhesion [mutant phenotype: PMID 19557008]